OST5 (SGD:S000003194)
GO-CAM causal activity model. Organism: Saccharomyces cerevisiae S288C.

Annotated activities:
- OST5 acts in protein N-linked glycosylation [PMID 9405463]
Other statements:
- OST5 (part of oligosaccharyltransferase complex) [PMID 9405463]